Enpp2: innate immunity interactions
Curated in InnateDB. Organism: Mus musculus.

- Rela interacts with Enpp2 (physical association; Enpp2 dna). chromatin immunoprecipitation assay, dendritic cell, PMID 15930494